Type: protein
Organism: Homo sapiens

Targets:
- [this protein] up-regulates the activity of GNA11 by binding. PMID 35302493, PMID 1334487
- [this protein] up-regulates the activity of GNA13 by binding. PMID 31160049
- [this protein] up-regulates the activity of GNA14 by binding. PMID 35302493, PMID 31160049
- [this protein] up-regulates the activity of GNA15 by binding. PMID 37742189, PMID 35302493
- [this protein] up-regulates the activity of GNAL by binding. PMID 31160049
- [this protein] up-regulates the activity of GNAQ by binding. PMID 31160049, PMID 37742189, PMID 35302493
- [this protein] up-regulates the activity of GNAS by binding. PMID 35302493, PMID 31160049, PMID 37742189

Regulator: ADRA1A
Identifier: P35348
Protein name: Alpha-1A adrenergic receptor